Relations of Homo sapiens RPL9P32 in Comparative Toxicogenomics Database, through Pathway Commons

RPL9P32 is affected by chloropicrin [PMID 26352163, 28476498].